BioModels BIOMD0000000141: Izhikevich2004_SpikingNeurons_Class1Excitable

Organism: Mammalia
Publication: PMID 15484883
Annotated as: GO:0019228

This a model from the article:
Which model to use for cortical spiking neurons?
Izhikevich EM. IEEE Trans Neural Netw.2004 Sep;15(5):1063-70. 15484883,
Abstract:
We discuss the biological plausibility and computational efficiency of some of the most useful models of spiking and bursting neurons. We compare their applicability to large-scale simulations of cortical neural networks.
The model is according to the paperWhich Model to Use for Cortical Spiking Neurons? Figure1(G) Class 1 excitable has been reproduced by MathSBML. The ODE and the parameters values are originally taken from the a paper Simple Model of Spiking NeuronsThe original format of the models are encoded in the MATLAB format existed in the ModelDB with Accession number 39948 Figure1 are the simulation results of the same model with different choices of parameters and different stimulus function or events.a=0.02; b=-0.1; c=-55; d=6; V=-60; u=b*V;

Compartments: cell (size 1) GO:0005623

Rules and equations
- i = {0 if time < 30; otherwise 0.075 * (time - 30)}
- d(v)/dt = 0.04 * v^2 + 4.1 * v + 108 - u + i
- d(u)/dt = a * (b * v - u)

Parameters
a = 0.02; b = -0.1; c = -55; d = 6; Vthresh = 30; v = -60; u = 6

Events
- event_0000001: when v > Vthresh, set v = c, u = u + d